Organism: Homo sapiens

Regulation collected from pathway and interaction resources:
DNMT1 (DNA (cytosine-5)-methyltransferase 1) represses transcription of [this gene product] [TransmiR; PMID 26898758]
MYCN (N-myc proto-oncogene protein) represses transcription of [this gene product] [TransmiR; PMID 27167114]

Target: hsa-miR-296
Identifier: MIMAT0000690